Organism: Phytoplasma mali (strain AT)

Sub-pathway: glycine from L-serine
Step 1 of 1: Serine hydroxymethyltransferase, gene glyA (ATP_00142), UniProt B3R0G5, EC 2.1.2.1
  (6R)-5,10-methylene-5,6,7,8-tetrahydrofolate + glycine + H2O = (6S)-5,6,7,8-tetrahydrofolate + L-serine [RHEA:15481]
  Cofactors: pyridoxal 5'-phosphate
  Location: Cytoplasm
  Evidence for the pathway: by sequence model

Pathway: glycine biosynthesis (amino-acid biosynthesis) in Phytoplasma mali (strain AT).
